Reaction: H2O + [2-(3-Indolyl)-1(S)-carbamoylethyl]-(S)-thiophosphoramidic acid 5'-guanosyl ester <-> L-Tryptophanamide + Guanosine-5'-thiophosphate (SABIO-RK)
MetaNetX Reaction: MNXR131393

Escherichia coli: Hydrolases (EC 3), hinT (P0ACE7). Source: Phosphoramidate pronucleotides: a comparison of the phosphoramidase substrate specificity of human and Escherichia coli histidine triad nucleotide binding proteins (PMID 17217311).
  - [2-(3-Indolyl)-1(S)-carbamoylethyl]-(S)-thiophosphoramidic acid 5'-guanosyl ester + H2O => L-Tryptophanamide + Guanosine-5'-thiophosphate; rate law Michaelis-Menten; recombinant; pH 7.2, 25 °C; kcat 0.01 ± 0.003 s^-1, kcat/Km([2-(3-Indolyl)-1(S)-carbamoylethyl]-(S)-thiophosphoramidic acid 5'-guanosyl ester) 50 ± 30 M^-1 s^-1, concentration([2-(3-Indolyl)-1(S)-carbamoylethyl]-(S)-thiophosphoramidic acid 5'-guanosyl ester) 4e-06 to 5e-05 M, Km([2-(3-Indolyl)-1(S)-carbamoylethyl]-(S)-thiophosphoramidic acid 5'-guanosyl ester) 0.00019 ± 6.6e-05 M
Homo sapiens: Hydrolases (EC 3), HINT1 (P49773). Source: Phosphoramidate pronucleotides: a comparison of the phosphoramidase substrate specificity of human and Escherichia coli histidine triad nucleotide binding proteins (PMID 17217311).
  - [2-(3-Indolyl)-1(S)-carbamoylethyl]-(S)-thiophosphoramidic acid 5'-guanosyl ester + H2O => L-Tryptophanamide + Guanosine-5'-thiophosphate; tissue CEM cell; rate law Michaelis-Menten; recombinant; pH 7.2, 25 °C; kcat 0.002 ± 0.0001 s^-1, Km([2-(3-Indolyl)-1(S)-carbamoylethyl]-(S)-thiophosphoramidic acid 5'-guanosyl ester) 5.2e-05 ± 6e-06 M, concentration([2-(3-Indolyl)-1(S)-carbamoylethyl]-(S)-thiophosphoramidic acid 5'-guanosyl ester) 4e-06 to 5e-05 M, kcat/Km([2-(3-Indolyl)-1(S)-carbamoylethyl]-(S)-thiophosphoramidic acid 5'-guanosyl ester) 40 ± 7 M^-1 s^-1